Organism: Shigella flexneri serotype 5b (strain 8401)

Sub-pathway: L-methionine from L-homocysteine (MetE route)
Step 1 of 1: 5-methyltetrahydropteroyltriglutamate--homocysteine methyltransferase, gene metE (SFV_3669), UniProt Q0SZ21, EC 2.1.1.14
  5-methyltetrahydropteroyltri-L-glutamate + L-homocysteine = tetrahydropteroyltri-L-glutamate + L-methionine [RHEA:21196]
  Cofactors: Zn(2+)
  Evidence for the pathway: by sequence model

Sub-pathway: O-succinyl-L-homoserine from L-homoserine
Step 1 of 1: Homoserine O-succinyltransferase, gene metAS (SFV_4084), UniProt Q0SXZ2, EC 2.3.1.46
  L-homoserine + succinyl-CoA = O-succinyl-L-homoserine + CoA [RHEA:22008]
  Location: Cytoplasm
  Function: Transfers a succinyl group from succinyl-CoA to L-homoserine, forming succinyl-L-homoserine.
  Evidence for the pathway: by sequence model

Pathway: L-methionine biosynthesis via de novo pathway (amino-acid biosynthesis) in Shigella flexneri serotype 5b (strain 8401).
